Steroid hormone biosynthesis in Sus scrofa (Pig)

Class: Steroid hormone biosynthesis

Member: Cytochrome P450 11B1, mitochondrial, gene CYP11B1, UniProt Q29552, EC 1.14.15.4, 1.14.15.5
  a steroid + 2 reduced [adrenodoxin] + O2 + 2 H(+) => an 11beta-hydroxysteroid + 2 oxidized [adrenodoxin] + H2O [RHEA:15629]
  11-deoxycortisol + 2 reduced [adrenodoxin] + O2 + 2 H(+) => cortisol + 2 oxidized [adrenodoxin] + H2O [RHEA:46100]
  21-hydroxyprogesterone + 2 reduced [adrenodoxin] + O2 + 2 H(+) => corticosterone + 2 oxidized [adrenodoxin] + H2O [RHEA:46104]
  corticosterone + 2 reduced [adrenodoxin] + O2 + 2 H(+) => 18-hydroxycorticosterone + 2 oxidized [adrenodoxin] + H2O [RHEA:11872]
  18-hydroxycorticosterone + 2 reduced [adrenodoxin] + O2 + 2 H(+) => aldosterone + 2 oxidized [adrenodoxin] + 2 H2O [RHEA:50792]
  21-hydroxyprogesterone + 2 reduced [adrenodoxin] + O2 + 2 H(+) => 19-hydroxy-11-deoxycorticosterone + 2 oxidized [adrenodoxin] + H2O [RHEA:76155]
  19-hydroxy-11-deoxycorticosterone + 2 reduced [adrenodoxin] + O2 + 2 H(+) => 19-oxo-11-deoxycorticosterone + 2 oxidized [adrenodoxin] + 2 H2O [RHEA:76439]
  Cofactors: heme
  Location: Mitochondrion inner membrane; Peripheral membrane protein
  Evidence for the pathway: by similarity
Member: Steroid 17-alpha-hydroxylase/17,20 lyase, gene CYP17A1, UniProt P19100, EC 1.14.14.19, 1.14.14.32
  a C21-steroid + reduced [NADPH--hemoprotein reductase] + O2 => a 17alpha-hydroxy-C21-steroid + oxidized [NADPH--hemoprotein reductase] + H2O + H(+) [RHEA:65760]
  progesterone + reduced [NADPH--hemoprotein reductase] + O2 => 17alpha-hydroxyprogesterone + oxidized [NADPH--hemoprotein reductase] + H2O + H(+) [RHEA:46308]
  pregnenolone + reduced [NADPH--hemoprotein reductase] + O2 => 17alpha-hydroxypregnenolone + oxidized [NADPH--hemoprotein reductase] + H2O + H(+) [RHEA:50236]
  17alpha-hydroxyprogesterone + reduced [NADPH--hemoprotein reductase] + O2 => androst-4-ene-3,17-dione + acetate + oxidized [NADPH--hemoprotein reductase] + H2O + 2 H(+) [RHEA:14753]
  17alpha-hydroxyprogesterone + reduced [NADPH--hemoprotein reductase] + O2 => 16alpha,17alpha-dihydroxyprogesterone + oxidized [NADPH--hemoprotein reductase] + H2O + H(+) [RHEA:53216]
  16alpha,17alpha-dihydroxyprogesterone + reduced [NADPH--hemoprotein reductase] + O2 => 6beta,16alpha,17alpha-trihydroxyprogesterone + oxidized [NADPH--hemoprotein reductase] + H2O + H(+) [RHEA:53220]
  17alpha-hydroxypregnenolone + reduced [NADPH--hemoprotein reductase] + O2 => 3beta-hydroxyandrost-5-en-17-one + acetate + oxidized [NADPH--hemoprotein reductase] + H2O + 2 H(+) [RHEA:50244]
  16alpha,17alpha-dihydroxypregnenolone + reduced [NADPH--hemoprotein reductase] + O2 => 3beta,16alpha-dihydroxy-androst-5-en-17-one + acetate + oxidized [NADPH--hemoprotein reductase] + H2O + 2 H(+) [RHEA:53224]
  3beta-hydroxyandrost-5-en-17-one + reduced [NADPH--hemoprotein reductase] + O2 => 3beta,16alpha-dihydroxy-androst-5-en-17-one + oxidized [NADPH--hemoprotein reductase] + H2O + H(+) [RHEA:47220]
  androst-4-ene-3,17-dione + reduced [NADPH--hemoprotein reductase] + O2 => 16alpha-hydroxyandrost-4-ene-3,17-dione + oxidized [NADPH--hemoprotein reductase] + H2O + H(+) [RHEA:53228]
  Cofactors: heme
  Regulation: Regulated predominantly by intracellular cAMP levels. The 17,20-lyase activity is stimulated by cytochrome b5, which acts as an allosteric effector increasing the Vmax of the lyase activity.
  Location: Endoplasmic reticulum membrane. Microsome membrane
  Evidence for the pathway: by similarity
